4-Nitroanilide
KEGG compound C02125

[Properties]
Formula: C7H5N2O3R

[Cross-references]
PubChem: 5204
ChEBI: 1909
